Reaction: a peptide containing an internal L-lysine (MNXM148816) + H2O (WATER) = a [peptide] with a C-terminal L-lysine (MNXM148819) + N-terminal L-alpha-amino-acid residue (MNXM729029)
Mass and charge balanced.
Compounds:
- a peptide containing an internal L-lysine (MNXM148816; metacycM:Peptide-containing-Lysine), C10H17N4O3*4, charge 1, SMILES [*]N[C@@H]([*])C(=O)N[C@@H](CCCC[NH3+])C(=O)N[C@@H]([*])C([*])=O
- H2O (WATER; mnx:WATER), H2O, charge 0, SMILES [H]O[H]
- a [peptide] with a C-terminal L-lysine (MNXM148819; metacycM:Peptide-with-C-terminal-Lysine), C8H15N3O3*2, charge 0, SMILES [*]N[C@@H]([*])C(=O)N[C@@H](CCCC[NH3+])C(=O)[O-]
- N-terminal L-alpha-amino-acid residue (MNXM729029; chebi:78597), C2H4NO*2, charge 1, SMILES [*]C(=O)[C@H]([*])[NH3+]

The same reaction in each source database:
- MetaCyc: a peptide containing an internal L-lysine + H2O => a [peptide] with a C-terminal L-lysine + a peptide

Names: gingipain K
EC numbers: 3.4.22.47 (gingipain K)
Source identifiers: MetaCyc 3.4.22.47-RXN
MetaNetX MNXR115515
